Reaction: N(alpha)-acetyl-L-alanine + H(+) + CoA = acetyl-CoA + L-alanine
Mass and charge balanced.
Compounds:
- N(alpha)-acetyl-L-alanine (MNXM1102171; chebi:133520), C5H8NO3, charge -1, SMILES CC(=O)N[C@@H](C)C(=O)[O-]
- H(+) (MNXM1; mnx:PROTON), H, charge 1, SMILES [H+]
- CoA (MNXM727276; chebi:57287), C21H32N7O16P3S, charge -4, SMILES CC(C)(COP(=O)([O-])OP(=O)([O-])OC[C@H]1O[C@@H](N2C=NC3=C2N=CN=C3N)[C@H](O)[C@@H]1OP(=O)([O-])[O-])[C@@H](O)C(=O)NCCC(=O)NCCS
- acetyl-CoA (MNXM1104266; chebi:57288), C23H34N7O17P3S, charge -4, SMILES CC(=O)SCCNC(=O)CCNC(=O)[C@H](O)C(C)(C)COP(=O)([O-])OP(=O)([O-])OC[C@H]1O[C@@H](N2C=NC3=C2N=CN=C3N)[C@H](O)[C@@H]1OP(=O)([O-])[O-]
- L-alanine (MNXM1105732; chebi:57972), C3H7NO2, charge 0, SMILES C[C@H]([NH3+])C(=O)[O-]

The same reaction in each source database:
- BiGG: Coenzyme A + H+ + N-acetyl-L-alanine = Acetyl-CoA + L-Alanine
- VMH: Acetyl-CoA + L-alanine => h + Coenzyme A + N-acetyl-L-alanine

Names: RE2031

Source identifiers: BiGG RE2031M, VMH RE2031M
MetaNetX MNXR103592
